Emerging Portrait of Glial Cell Line-derived Neurotrophic Factor Family Receptor Alpha (GFRA) in Cancers
The Emerging Portrait of Glial Cell Line-derived Neurotrophic Factor Family Receptor Alpha (GFRα) in Cancers. Qingshang Li, et al. Int J Med Sci. 2022;19(4):659-668. PMC9108399, F1

The GFRα and GFRα-mediated signaling pathways. a The GFRα family consists of four members, GFRα1, GFRα2, GFRα3 and GFRα4, which are tethered to the plasma membrane through GPI anchors containing CRDs. They have four characteristic ligands, namely, GDNF, NRTN, ARTN and PSPN. Two GFL monomers form an entangled homodimer to corresponding GFRα coreceptors. After GFLs and GFRα bind, the complexes associate with RET, a transmembrane tyrosine kinase coreceptor, forming a GFL-GFRα-RET ternary complex. b RET-dependent GFRα signaling is activated via phosphorylation of GFRα on multiple intracellular tyrosines. Two signal transduction pathways contribute to GFL-induced RET activation: via membrane-bound GFRα (cis-signaling) and soluble GFRα (trans-signaling) molecules released from nearby cells. Only the Ras/MAPK and PI3K/Akt signaling pathways are represented in the figure. c The presence of GDNF promotes the association of CFRα with NCAM, resulting in activation of the NCAM-mediated Fyn-FAK-MAPK signaling pathway. Other non-RET receptors of GFRα need further study. LICAM, ligand-induced cell adhesion molecules; NCAM, Neural cell adhesion molecule.

Automatic matches of the figure's words to Homo sapiens gene names (unchecked): GDNF, NRTN, ARTN, GFRA1, GFRA2, GFRA4, GFRA3, RET, PSPN, GPI
